MNXR160153: reaction in the MetaNetX namespace

Reaction: Octanoyl acyl carrier protein + 8 CO2 + 16 NADP(+) + 8 acyl carrier protein = Acetyl-[pcp] + 8 carboxyacetyl-[acyl-carrier protein] + 16 NADPH
Not balanced or not checked.
Compounds:
- Octanoyl acyl carrier protein (MNXM1093477; biggM:octacp)
- CO2 (MNXM13; chebi:16526), CO2, charge 0, SMILES O=C=O
- NADP(+) (MNXM5; chebi:58349), C21H25N7O17P3, charge -3, SMILES NC(=O)C1=CC=C[N+]([C@@H]2O[C@H](COP(=O)([O-])OP(=O)([O-])OC[C@H]3O[C@@H](N4C=NC5=C4N=CN=C5N)[C@H](OP(=O)([O-])[O-])[C@@H]3O)[C@@H](O)[C@H]2O)=C1
- acyl carrier protein (named as in the source reaction)
- Acetyl-[pcp] (MNXM727672; chebi:2410), C2H3OS*, charge 0, SMILES [*]SC(C)=O
- carboxyacetyl-[acyl-carrier protein] (MNXM731937; chebi:17330), C3H3O3S*, charge 0, SMILES [*]SC(=O)CC(=O)O
- NADPH (MNXM738702; chebi:57783), C21H26N7O17P3, charge -4, SMILES NC(=O)C1=CN([C@@H]2O[C@H](COP(=O)([O-])OP(=O)([O-])OC[C@H]3O[C@@H](N4C=NC5=C4N=CN=C5N)[C@H](OP(=O)([O-])[O-])[C@@H]3O)[C@@H](O)[C@H]2O)C=CC1

The same reaction in each source database:
- BiGG OCTACP: 8 Acyl carrier protein + 8 CO2 CO2 + 16 Nicotinamide adenine dinucleotide phosphate + Octanoyl acyl carrier protein = Acetyl-ACP + 8 Malonyl-[acyl-carrier protein] + 16 Nicotinamide adenine dinucleotide phosphate - reduced
